A compound

## Properties
* Formula: C5H4N2O3
* Exact mass: 140.0222
* Mol weight: 140.10

## Reactions
* 5-Hydroxymethyluracil + 2-Oxoglutarate + Oxygen <=> this compound + Succinate + CO2 + H2O (R08610, EC 1.14.11.6)
* this compound + 2-Oxoglutarate + Oxygen <=> Uracil 5-carboxylate + Succinate + CO2 (R08611, EC 1.14.11.6)

Name of this compound: Uracil 5-carbaldehyde
KEGG compound C17206
Also called: 5-Formyluracil

## Cross-references
* CAS: 1195-08-0
* PubChem: 96023615
* ChEBI: 80961
* PDB-CCD: FYU[PDBj]
* J-GLOBAL: J132.726G
